Pathway figure: Methotrexate (MTX) transporters, metabolic pathways and intracellular enzyme targets
Paper: Methotrexate an Old Drug with New Tricks. Yosra Bedoui, et al. Int J Mol Sci. 2019 Oct;20(20):5023. PMC6834162, F2
Possible Homo sapiens genes, matched automatically to the figure's text: RFC1, FPGS, GGH, DHFR, TYMS, MTHFR, ATIC, HLA-DRB1
Possible Mus musculus genes, matched automatically to the figure's text: Rfc1, Fpgs, Ggh, Dhfr, Tyms, Mthfr, Atic, thf

Caption: Methotrexate (MTX) transporters, metabolic pathways and intracellular enzyme targets. MTX transport across biological membranes is mediated by the reduced folate carrier (RFC1), the proton-coupled folate transporter (PCFT) (mainly expressed in the proximal part of the small intestine at the apical membrane of enterocytes) with limited contribution of folate receptors (FR). MTX is exported from the cell by the ATP-binding cassette (ABCC)-family transporters. Within the cell, MTX is converted to polyglutamate forms in a reversible reaction mediated by folylpolyglutamate synthetase (FPGS) and γ-glutamyl hydrolase (GGH). Polyglutamation reduces MTX efflux from the cell via ABCC transporters and therefore increases intracellular half-life of MTX. Intracellular formation of MTX polyglutamate also plays a critical role in MTX activity, increasing inhibition of dihydrofolate reductase (DHFR) and several folate dependent enzymes such as thymidylate synthase (TYMS), 5-amino-imidazole-4-carboxide ribonucleotide (AICAR) transformylase (ATIC), and methylene tetrahydrofolate reductase (MTHFR) decreasing downstream folate pathway intermediates required for nucleotide synthesis. DHF, dihydrofolate; THF, tetrahydrofolate; FAICAR, formyl AICAR; MS, methionine synthetase; dTMP, deoxythymidine monophosphate.
